trans-1,4-Bis(2-chlorobenzaminomethyl)cyclohexane Dihydrochloride
Homo sapiens, Comparative Toxicogenomics Database, MeSH D001371

Trans-1,4-Bis(2-chlorobenzaminomethyl)cyclohexane Dihydrochloride results in increased expression of mRNA:
- ASAH1, DEPP1, FABP1, GDPD3, HPN, LSS, NR0B2, SERPINA3, WIPI1 (PMID 15342952)
- ASNS, FNDC4, INHBE, NUPR1, PHYH (PMID 17175557)
- IL12A, IL12B (PMID 9756745)

Trans-1,4-Bis(2-chlorobenzaminomethyl)cyclohexane Dihydrochloride results in decreased expression of mRNA:
- SLC2A3, TAGLN (PMID 15342952)

Trans-1,4-Bis(2-chlorobenzaminomethyl)cyclohexane Dihydrochloride results in increased expression of protein:
- IL2RA (PMID 9756745)

Interactions in context:
- trans-1,4-Bis(2-chlorobenzaminomethyl)cyclohexane Dihydrochloride promotes the reaction [Ozone results in increased expression of CXCL8 mRNA] (PMID 31476115)
- trans-1,4-Bis(2-chlorobenzaminomethyl)cyclohexane Dihydrochloride results in increased expression of [IL12A protein binds to IL12B protein] (PMID 9756745)
- trans-1,4-Bis(2-chlorobenzaminomethyl)cyclohexane Dihydrochloride promotes the reaction [Ozone results in increased expression of IL6 mRNA] (PMID 31476115)

Effects on cell and tissue processes:
- trans-1,4-Bis(2-chlorobenzaminomethyl)cyclohexane Dihydrochloride results in decreased cholesterol biosynthetic process, in Fibroblasts, Cells, Cultured (PMID 29698737)
- trans-1,4-Bis(2-chlorobenzaminomethyl)cyclohexane Dihydrochloride results in decreased cholesterol biosynthetic process, in A549 Cells (PMID 29698737)
- trans-1,4-Bis(2-chlorobenzaminomethyl)cyclohexane Dihydrochloride results in decreased cholesterol biosynthetic process, in Bronchi, Epithelial Cells, Cell Line, Transformed (PMID 31476115)
- [trans-1,4-Bis(2-chlorobenzaminomethyl)cyclohexane Dihydrochloride results in decreased cholesterol biosynthetic process] which results in decreased abundance of Cholesterol, in Fibroblasts, Cells, Cultured (PMID 29698737)
- [trans-1,4-Bis(2-chlorobenzaminomethyl)cyclohexane Dihydrochloride results in decreased cholesterol biosynthetic process] which results in decreased abundance of Cholesterol, in A549 Cells (PMID 29698737)
- [trans-1,4-Bis(2-chlorobenzaminomethyl)cyclohexane Dihydrochloride results in decreased cholesterol biosynthetic process] which results in decreased abundance of Desmosterol, in A549 Cells (PMID 29698737)
- [trans-1,4-Bis(2-chlorobenzaminomethyl)cyclohexane Dihydrochloride results in decreased cholesterol biosynthetic process] which results in increased abundance of 7-dehydrocholesterol, in Fibroblasts, Cells, Cultured (PMID 29698737)
- [trans-1,4-Bis(2-chlorobenzaminomethyl)cyclohexane Dihydrochloride results in decreased cholesterol biosynthetic process] which results in increased abundance of 7-dehydrocholesterol, in A549 Cells (PMID 29698737)
- [trans-1,4-Bis(2-chlorobenzaminomethyl)cyclohexane Dihydrochloride results in decreased cholesterol biosynthetic process] which results in increased abundance of 7-dehydrocholesterol, in Bronchi, Epithelial Cells, Cell Line, Transformed (PMID 31476115)
